Cell fate decision events during sexual differentiation of malaria parasites

Organism: Plasmodium falciparum 3D7
Source: Malaria Parasite Metabolic Pathways (MPMP)

Roles in the map and the genes that fill them:
- AP2 domain transcription factor AP-G: PF3D7_1222600
- FD1: PF3D7_1241400 (RNA-binding protein, putative)
- FD2: PF3D7_1146800 (conserved Plasmodium protein, unknown function)
- FD3: PF3D7_1319600 (acdc domain-containing protein, putative)
- FD4: PF3D7_1220000 (zinc finger protein, putative)
- heterochromatin protein 1: PF3D7_1220900
- MD1: PF3D7_1438800 (mRNA-binding protein PUF3)
- MD2: PF3D7_1233200 (conserved Plasmodium protein, unknown function)
- MD4: PF3D7_0603600 (at-rich interactive domain-containing protein, putative)
- MD5: PF3D7_0414500 (RNA-binding protein, putative)
- RNA-binding protein, putative: PF3D7_1241400
- zinc finger protein, putative: PF3D7_0315600; PF3D7_0927200

Category: Genetic Information Processing > Gametocytogenesis
